Chlorpheniramine
Rattus norvegicus, Comparative Toxicogenomics Database, MeSH D002744

Chlorpheniramine results in decreased expression of protein:
- CXCL8 (PMID 16437673)

Chlorpheniramine results in decreased activity of protein:
- Mpo (PMID 16437673)

Interactions in context:
- Chlorpheniramine promotes the reaction [Famotidine results in decreased expression of CXCL8 protein] (PMID 16437673)
- Chlorpheniramine binds to and results in decreased activity of HRH1 protein (PMID 16143415)
- Chlorpheniramine inhibits the reaction [Toluene 2,4-Diisocyanate results in increased expression of HRH1 mRNA] (PMID 15054595, 18360087, 19075512)
- Chlorpheniramine inhibits the reaction [Toluene 2,4-Diisocyanate results in increased expression of IL4 mRNA] (PMID 19075512)
- Famotidine promotes the reaction [Chlorpheniramine results in decreased activity of MPO protein] (PMID 16437673)
- Chlorpheniramine affects the reaction [SLC22A1 protein results in increased uptake of Tetraethylammonium] (PMID 12440152)
- Chlorpheniramine affects the reaction [SLC22A2 protein results in increased uptake of Tetraethylammonium] (PMID 12440152)
